# SOOKYUNG_VIP6/FLC-MUTANT_UP

Organism: Arabidopsis thaliana
Source: PlantGSEA

Upregulated in the vip6 mutants relative to the flc mutant. (Table S1 PubmedID:15472079)

The Arabidopsis thaliana VERNALIZatION INDEPENDENCE (VIP) gene class has NA functions in development, including repression of flowering through activation of the MADSbox gene FLC. Epigenetic silencing of FLC plays a substantial role in the promotion of flowering through cold (vernalization). To better understand how VIP genes influence development, we undertook a genetic and molecular study of the previously uncharacterized VIP5 and VIP6 genes. We found that loss of function of these genes also resulted in downregulation of other members of the FLC/MAF gene family, including the photoperiodic pathway regulator MAF1/FLM. We cloned VIP5 and VIP6 through mapping and transcriptional profiling. Both proteins are closely related to distinct components of budding yeast Paf1C, a transcription factor that assists in establishment and maintenance of transcription-promotive chromatin modifications such as ubiquitination of H2B by Bre1/Rad6 and methylation of histone H3 lysine-4 by the trithorax-related histone methylase Set1. Genetic analysis and coimmunoprecipitation experiments suggest that VIP5 and VIP6 function in the same mechanism as the previously described VIP3 and VIP4. Our findings suggest that an evolutionarily conserved transcriptional mechanism plays an essential role in the maintenance of gene expression in higher eukaryotes and has a central function in flowering.

Genes (23):
ORA47, AT5G64870, JAZ7, AT4G23680, AT3G05400, MYB24, ASPGB1, AIG1, AT1G70880, AT5G26220, AT5G17850, AT3G24780, LOG5, CK1, RAV2, BGLU28, OLEO4, AT1G02190, AT3G13610, PNP-A, AT3G62960, AT5G56240, AT5G49700

Authors: Liming Lai and Xijin Ge
Collection: Literature
